Organism: Rhodococcus opacus B4
Source: RegPrecise 3
Regulator type: Transcription factor
Regulation mode: repressor
Size: 5 genes in 3 operons
Method: comparative genomics reconstruction; positions are relative to the first gene's start codon

Regulated operons:
- mntH. Site: AAAGTTCGTGGTACCTAAATCT at -78 (score 5.3). Genes: mntH (ROP_51290): Manganese transport protein, NRAMP family.
- mntC-mntA-mntB. Site: TGGTTTCGGTGAACCGAACATT at -52 (score 5.5). Genes: mntC (ROP_70570): Manganese ABC transporter, periplasmic-binding protein; mntA (ROP_70560): Manganese ABC transporter, ATP-binding protein; mntB (ROP_70550): Manganese ABC transporter, inner membrane permease protein.
- sodA. Site: TTTTTTCGGGTGCCCGAACTTT at -189 (score 5.8). Genes: sodA (ROP_38900): Superoxide dismutase [Mn] (EC 1.15.1.1).

Regulon: MntR regulon
Biological process: Manganese homeostasis
Effector: Manganese ion, (Mn2+)
Regulator family: DtxR
Regulator locus tag: ROP_66910
Regulog: MntR - Nocardiaceae
